Automatic matches of the figure's words to Homo sapiens gene names (unchecked): CASQ2, RYR2, TRDN, HRC

Caption: (A,B) Differential pathway expression of cardiac muscle contraction pathway. Figure modified from KEGG graphs rendered using Pathview. (A) Differential expression in female tumor mice compared to female controls. (B) Differential expression in male tumor mice compared to male controls. RNA sequencing was performed using n = 5 mice per sample group.
Paper: Sexual Dimorphism of Skeletal Muscle in a Mouse Model of Breast Cancer: A Functional and Molecular Analysis. Lauren E. Rentz, et al. Int J Mol Sci. 2023 Jul;24(14):11669. PMC10380440, F2
Pathway figure: Sexual Dimorphism of Skeletal Muscle in a Mouse Model of Breast Cancer: A Functional and Molecular Analysis
